Reaction: 2-oxoglutarate + 2 H(+) + O2 + gibberellin A15 = CO2 + succinate + (1R,2S,3S,4S,5S,8R,9R,12R)-5-Hydroxy-8-(hydroxymethyl)-4-methyl-13-methylidenetetracyclo[10.2.1.01,9.03,8]pentadecane-2,4-dicarboxylic acid
Mass and charge balanced.

The same reaction in each source database:
- MetaCyc: gibberellin A15 (open lactone form) + 2-oxoglutarate + dioxygen => gibberellin A37 + succinate + CO2
- ModelSEED: O2 + 2-Oxoglutarate + Gibberellin A15 open lactone = CO2 + Succinate + Gibberellin A37 open lactone

Names: RXN-6522.c
EC numbers: 1.14.11; 1.14.11.-
Source identifiers: MetaCyc RXN-6522, ModelSEED rxn24166
MetaNetX MNXR144037
